Relations of Homo sapiens GJC3 in Comparative Toxicogenomics Database, through Pathway Commons

GJC3 is affected by (+)-catechin [PMID 24763279]; MeIQx [PMID 20816883]; aflatoxin B1 [PMID 27153756]; benzo[a]pyrene [PMID 27901495]; rotenone [PMID 29955902]; silicon dioxide [PMID 25895662].